Regulon: T-box(Met) regulon
Species: Clostridium hiranonis DSM 13275
Database: RegPrecise 3
Biological process: Amino acid metabolism
Effector: Met-tRNA
Regulator family: RF00230
Regulog: T-box(Met) - Clostridiaceae
Regulator type: RNA regulatory element
Size: 1 genes in 1 operons
Method: comparative genomics reconstruction; positions are relative to the first gene's start codon

Regulated operons:
Operon metS
  Element: TAAAAGCGATGAAGA... at -288 (score 111.1)
  metS (CLOHIR_01636): Methionyl-tRNA synthetase (EC 6.1.1.10)
